Nr3c1 (MGI:MGI:95824)
Organism: Mus musculus
Type: Gene Ontology causal activity model

Annotated activities:
- Nr3c1 has DNA binding [direct assay: PMID 15870285]
- Nr3c1 has identical protein binding; input Nr3c1 [physical interaction: PMID 7883868]
- Nr3c1 acts causally upstream of or within positive regulation of neuron apoptotic process (occurs in dentate gyrus) [genetic interaction: PMID 10744634]
- Nr3c1 acts causally upstream of or within mammary gland duct morphogenesis [mutant phenotype: PMID 12198239]
- Nr3c1 acts causally upstream of or within regulation of DNA-templated transcription [direct assay: PMID 10224232]
- Nr3c1 acts causally upstream of or within regulation of glucocorticoid biosynthetic process [mutant phenotype: PMID 7628695]
- Nr3c1 acts causally upstream of or within maternal behavior [genetic interaction: PMID 23071095]
- Nr3c1 acts causally upstream of or within glucocorticoid metabolic process [mutant phenotype: PMID 10509797]
- Nr3c1 acts causally upstream of or within adrenal gland development (results in development of adrenal gland) [mutant phenotype: PMID 7628695]
- Nr3c1 acts causally upstream of or within negative regulation of nuclear receptor-mediated glucocorticoid signaling pathway [direct assay: PMID 20660300]
- Nr3c1 acts causally upstream of or within nuclear receptor-mediated glucocorticoid signaling pathway [direct assay, mutant phenotype: PMID 10224232, PMID 15199138, PMID 7628695]
- Nr3c1 acts causally upstream of or within regulation of gluconeogenesis [mutant phenotype: PMID 7628695]
- Nr3c1 has nuclear glucocorticoid receptor activity [direct assay: PMID 15199138, PMID 7914432]
- Nr3c1 has nuclear glucocorticoid receptor activity; occurs in lymphocyte; occurs in thymus [direct assay: PMID 9237103]
- Nr3c1 has nuclear glucocorticoid receptor activity; occurs in lymphocyte; occurs in spleen [direct assay: PMID 9237103]
- Nr3c1 has nuclear glucocorticoid receptor activity; occurs in lymphocyte; occurs in small intestine [direct assay: PMID 9237103]
- Nr3c1 has protein binding; input Ncor2 [physical interaction: PMID 15870285]
- Nr3c1 has protein binding; input Nup62; occurs in connective tissue cell [physical interaction: PMID 19581287]
- Nr3c1 has protein binding; input Kpnb1; occurs in connective tissue cell [physical interaction: PMID 19581287]
- Nr3c1 has protein binding [physical interaction: PMID 8341706]
- Nr3c1 has sequence-specific DNA binding [direct assay: PMID 7883868]
Other statements:
- Nr3c1 (located in cytoplasm) [direct assay: PMID 20660300]
- Nr3c1 (located in cytosol (part of liver)) [direct assay: PMID 7914432]
- Nr3c1 (located in intracellular anatomical structure (part of lymphocyte)) [direct assay: PMID 9237103]
- Nr3c1 (located in membrane (part of lymphocyte)) [direct assay: PMID 9237103]
- Nr3c1 (located in nucleus (part of liver)) [direct assay: PMID 7914432]
- Nr3c1 (located in nucleus) [direct assay: PMID 11555636]
- Nr3c1 (located in nucleus) [direct assay: PMID 15870285]
- Nr3c1 (located in nucleus) [direct assay: PMID 20660300]
- Nr3c1 (located in nucleus) [sequence orthology: GO_REF:0000008]